# formate dehydrogenase (NADP+)
EC 1.17.1.10
Class: Oxidoreductases > Acting on CH or CH2 groups > With NAD+ or NADP+ as acceptor
Systematic name: formate:NADP+ oxidoreductase
Also called: NADP+-dependent formate dehydrogenase

Reaction
  formate + NADP+ = CO2 + NADPH

Reactions in KEGG
  Formate + NADP+ <=> CO2 + NADPH + H+ (R00134)

Substrates
  formate; NADP+

Products
  CO2; NADPH

Pathways
  Methane metabolism (map00680)
  Carbon fixation pathways in prokaryotes (map00720)
  Metabolic pathways (map01100)
  Microbial metabolism in diverse environments (map01120)

Comment
  A tungsten-selenium-iron protein characterized from the bacterium Moorella thermoacetica. It is extremely sensitive to oxygen.

Orthologs
  formate dehydrogenase (NADP+) beta subunit (fdhB, K15022)
  formate dehydrogenase (NADP+) alpha subunit (fdhA, K05299)

History
  EC 1.17.1.10 created 1978 as EC 1.2.1.43, transferred 2017 to EC 1.17.1.10

References
  Andreesen JR and Ljungdahl LG. Nicotinamide adenine dinucleotide phosphate-dependent formate dehydrogenase from Clostridium thermoaceticum: purification and properties. J Bacteriol 120:6-14 (1974) PMID:4154039
  Yamamoto I et al. Purification and properties of NADP-dependent formate dehydrogenase from Clostridium thermoaceticum, a tungsten-selenium-iron protein. J Biol Chem 258:1826-32 (1983) PMID:6822536
